Predicted human protein complexes, hu.MAP 2.0, confidence level 5 of 5 (1 is the highest)

Complex 02575: ATP7A, NAV1, PKN1, COG6
Complex 02576: CLEC11A, FAM83A, FAM83B, SEC24C, GLDC
Complex 02579: RPUSD4, CALR3, DDX28, UBR5, DDX4
Complex 02580: ZC3H14, NKAPD1, SNX12, NKTR
Complex 02585: RSPH10B2, DNAJB11, SDF2L1, KCTD21, NUBPL, SIMC1, SDF2
Complex 02586: RBM47, RBM46, RBM4B, ESRP2, RBMS1, TUBA8, A1CF
Complex 02594: FASTKD2, APIP
Complex 02595: SLC22A12, CCDC32, CYSTM1, MFSD4A, SLC2A4, CLINT1, AP2S1, AP2A2, SMAP2, AP2A1, BMP2K, STON2, AAK1
Complex 02599: ANKRD40, C1orf94, HERC4
Complex 02600: DMAC2L, CCL4, AMZ2
Complex 02602: KIF18B, MTFMT, TRUB1, TXLNB, NOSIP, TXLNG, ZFR2
Complex 02603: FAM117B, IMMP1L
Complex 02605: FAM90A1, MTMR14, RFPL4A, RFPL4B, ZNF195, ZNF302, CAMKV, SALL1, GPC3, BRD2, GPC1, BRD3, FAM90A5P, FAM90A26
Complex 02606: HNRNPA1, FAM120A, MVB12B, DUSP11, ZNF326, PAIP2
Complex 02607: DENND1A, TRIM25, PICALM, DLGAP4, PTPRF, MAT2B, TTC5
Complex 02608: FASTKD2, TRUB2, YARS2, APIP
Complex 02609: H2BC11, FGG, FGA
Complex 02612: SIPA1L2, ARFGAP1, INPPL1, SAMD4B, SAMD4A
Complex 02617: SH3GLB2, SEC24D, SEC23B, SEC24A, BAG1, GLDC, NAAA
Complex 02621: CORO7, CNTF
Complex 02622: ARFGAP1, NIPBL, MAU2
Complex 02624: ETNPPL, GBE1, FRG1BP
Complex 02630: SPARC, LMNB2, CUX1
Complex 02631: FBXO44, SCAF4, SDAD1, CDK12, CDK13, MYH8, CCNK, YBX3
Complex 02632: COLEC12, RNF220, ZC4H2, AGGF1
Complex 02634: PARS2, KGD4, DLD
Complex 02636: DNAJC17, SUMF2, SIDT2, PTH1R
Complex 02639: FBXL3, TEKT4, PER1, CRY1, CRY2
Complex 02641: PPP2R5D, MAN2B2, FUCA2, PRR14
Complex 02646: H3-3A;H3-3B, OSER1, LACC1, MSH6, MEA1, SGO2, PLP2, H3-2
Complex 02652: KDM5C, ACTN1, ACTN4, TNNI1, TBCD, MYH6, TPM2
Complex 02655: ZNF550, MEIOC
Complex 02658: SLC25A44, ARHGEF39, SH3PXD2A, B3GNTL1, IMPDH1, ANKRD9, RIPOR3, ATG4D, SETD4, WDR25, KMT5C, GUCD1, STK19, TRIM6, SMCR8, SDHC
Complex 02669: TNFRSF19, MTCL3, UBTD2, SMR3B, NRBF2, GALT
Complex 02675: PIK3C2B, SIPA1L1, FHIP2A, KLHL12, KLHL17, FBXL17, TRIM47, FBXO33, TRIM8, KLHL3, SCYL1, KLHL2, WNK3, UCK1
Complex 02679: SEMA4B, AEN
Complex 02683: BLOC1S2, SNAPIN
Complex 02684: HSD17B8, IARS2, PPAT, CBR4
Complex 02685: LAMTOR4, LAMTOR5, LAMTOR3, LAMTOR1, CCDC172, LAMTOR2, CCDC122, BORCS8, CCDC57, BORCS6, ZNF610, BORCS5, BORCS7, TRIM37, ODF2L, TEX35
Complex 02689: ANKRD13C, LAPTM4A, ACVR2B, CALCRL, RUSF1, CSPG5, DLK1, OSTC